Carbohydrate degradation in Clostridium botulinum (strain Kyoto / Type A2)

Class: Carbohydrate degradation

Member: 5-deoxyribose 1-phosphate isomerase, gene drdI (CLM_1427), UniProt C1FKZ3, EC 5.3.1.-
  5-deoxy-alpha-D-ribose 1-phosphate => 5-deoxy-D-ribulose 1-phosphate [RHEA:61296]
  Function: Catalyzes the isomerization of 5-deoxy-alpha-D-ribose 1-phosphate to 5-deoxy-D-ribulose 1-phosphate, as part of a 5-deoxyribose salvage pathway that recycles this toxic radical SAM enzyme by-product to mainstream metabolites.
  Evidence for the pathway: by sequence model
